Candidate Homo sapiens genes, from OCR of the figure and alias matching: CD19, CD36, CXCL2, CD74, SLC2A4, SLC7A2, PLCB2, CXCR2, LAT, CD22, GHR, IFNB1, ZAP70, LCAT, HBB, APOE, TNF, ANXA4, MS4A1, GSTM5, CTNNB1, DLG4, ATP6V0D2, PAG1, STX7, CSN2, EHD1, VAMP4, FYN, RAC1, BIRC5, NOS2, ITSN1, CAT, TFAM, HMGCS1, HCK, CSK, ELMO1, DOK1, AACS, LYN, HSPB1, FOS, DOCK2, PRDX6, MVD, GPX4, STMN1, PML, CIDEC, MAPK8IP1, GRB2, IDI1, CDC42, CUX1, USO1, LPL, CIDEA, RHO, NQO1, FNBP1L, FABP5, FDPS, KEAP1, CUL3, PITPNC1, PTPN11, TSC22D1, FASN, GM2A, CYP2A13, SREBF2, LPIN1, NLK, NFE2L2, ALDOC, ENO1, FBXW7, CBL, PFKP, PYGL, LDHB, RPIA, UBC, ZFP36, RBBP7, NCOA6, ELAVL1, AEBP1, RBBP4, STAT3, HIF1A, ATM, TP53, TOP2A, DNMT1, CHD7, POLD3, MED13, NR2C1, NR1H3, HNF4A, FOXO1, RFC1, RRM1, FOXA2, NR2C2, PRIM1, NR1H2, MYC, ATF4, PCNA

Caption: Regulated protein networks in GM-BMMs versus M-BMMs. Protein abundance and phosphorylation data were analyzed with the Ingenuity Pathway Analysis (IPA) using 145 differentially expressed proteins and phosphoproteins involved in differentially regulated biological process between GM-BMMs and M-BMMs. Glucose metabolism, lipid metabolism, amino acid metabolism, DNA replication, endocytosis, and Rho/GTPase signaling were the subnetworks most significantly affected. Proteins/nodes are grouped according to their function. Red color indicates GM-BMMs up-regulation and green is M-BMMs up-regulation. Circle means DEP, diamond means DPP. White circles are predicted interacting signaling molecules as well as transcription factors. All indicated by gene symbol.
Paper: Proteomic Analysis Reveals Distinct Metabolic Differences Between Granulocyte-Macrophage Colony Stimulating Factor (GM-CSF) and Macrophage Colony Stimulating Factor (M-CSF) Grown Macrophages Derived from Murine Bone Marrow Cells . Yi Rang Na, et al. Mol Cell Proteomics. 2015 Oct;14(10):2722-2732. PMC4597147, F4
Pathway figure: Regulated protein networks in GM-BMMs versus M-BMMs
